UDP-2-acetamido-4-amino-2,4,6-trideoxy-alpha-D-glucose
KEGG compound C04630
Also called: UDP-4-amino-4,6-dideoxy-N-acetyl-alpha-D-glucosamine; UDP-N-acetylbacillosamine

Properties:
Formula: C17H28N4O15P2
Exact mass: 590.1026
Mol weight: 590.37

Reactions:
UDP-2-acetamido-4-amino-2,4,6-trideoxy-alpha-D-glucose + 2-Oxoglutarate <=> UDP-2-acetamido-4-dehydro-2,6-dideoxyglucose + L-Glutamate (R04529, EC 2.6.1.34)
UDP-2-acetamido-4-amino-2,4,6-trideoxy-alpha-D-glucose + Acetyl-CoA <=> UDP-N,N'-diacetylbacillosamine + CoA (R10099, EC 2.3.1.203)
UDP-2-acetamido-4-amino-2,4,6-trideoxy-alpha-D-glucose + D-Alanine <=> UDP-2-acetamido-4-(D-alanylamino)-2,4,6-trideoxy-alpha-D-glucopyranose + H2O (R12557)

Pathways:
O-Antigen nucleotide sugar biosynthesis (map00541)
Metabolic pathways (map01100)
Biosynthesis of nucleotide sugars (map01250)

Modules:
UDP-BacNAc4NAc biosynthesis, UDP-GlcNAc => UDP-BacNAc4NAc (M01010)

Classification:
Nucleotide sugars [br08020.html] > Monosaccharides vs nucleotides

Cross-references:
PubChem: 7219
ChEBI: 63273
PDB-CCD: UD4[PDBj]
NIKKAJI: J2.752.432J
